Pathway figure: STAT3 pathway regulates lung-derived brain metastasis initiating cell capacity through miR-21 activation
Paper: STAT3 pathway regulates lung-derived brain metastasis initiating cell capacity through miR-21 activation. Mohini Singh, et al. Oncotarget. 2015 Sep 29;6(29):27461-27477. PMC4695002, F2
Text mining of the figure suggests these Homo sapiens genes: LAMC2, MTOR, STAT3, MCRS1, BAG6, DSG2, RPTOR, NOC4L, IRF6, SYNC, SRC, PROM1, MYH14
Text mining of the figure suggests these Mus musculus genes: Lamc2, Mtor, Stat3, Mcrs1, Bag6, Dsg2, Rptor, Noc4l, Irf6, Sync, Src, Prom1, Myh14

Caption: Protein-protein interaction network of putative BMIC regulatory genes. Black lines represent known interactions; green lines signify predicted, and thus novel interactions. Direct interactions among BMIC genes is highlighted by thicker edges. Gene Ontology (GO) biological function is represented by node color, as per legend.
